Argininosuccinate synthase (gene ASS1, UniProt Q5T6L4, HMDBP09114, locus 9q34.1)

Organism: Homo sapiens
Type: enzyme
General function: Involved in argininosuccinate synthase activity
Specific function: ATP + L-citrulline + L-aspartate = AMP + diphosphate + N(omega)-(L-arginino)succinate
Domains: Arginosuc_synth (PF00764)

Reactions
Adenosine triphosphate + Citrulline + L-Aspartic acid = Adenosine monophosphate + Pyrophosphate + Argininosuccinic acid (experimental data; R01954)

Associated metabolites
Argininosuccinic acid; L-Aspartic acid (PMID 17139284, 17016423, 17869551, 2791302, 15588718); Citrulline (PMID 12709047, 9879717, 12445581, 17427379, 16449956)

Gene Ontology
Function: argininosuccinate synthase activity; nucleoside binding; purine nucleoside binding; adenyl nucleotide binding; catalytic activity; adenyl ribonucleotide binding; binding; atp binding; ligase activity; ligase activity, forming carbon-nitrogen bonds
Process: metabolic process; arginine metabolic process; glutamine family amino acid metabolic process; arginine biosynthetic process; cellular metabolic process; cellular amino acid metabolic process; cellular amino acid and derivative metabolic process